REG3G (Homo sapiens): relations recorded in Comparative Toxicogenomics Database

REG3G is affected by benzo[a]pyrene [PMID 27901495]; clothianidin [PMID 31626844]; isoprenaline [PMID 24286936].